Glycan: (Gal)3 (GlcNAc)5 (Man)3 (Neu5Ac)1 (S)1
KEGG glycan G03807

[Properties]
  Mass: 2378.2
  Composition: (Gal)3 (GlcNAc)5 (Man)3 (Neu5Ac)1 (S)1

[Cross-references]
  CCSD
  GlyTouCan: G55600PH
  JCGGDB: JCGG-STR010474
